ROCK2 (Rho associated coiled-coil containing protein kinase 2)
Homo sapiens, PhosphoSitePlus regulatory sites

Protein type: EC 2.7.11.1; KINASE; Kinase, protein; Protein kinase, AGC; Protein kinase, Ser/Thr (non-receptor)
UniProt: O75116

Modified sites with a known effect (4):
- Y722 phosphorylation: LADKNKIyESIEEAK | function: molecular association, regulation; enzymatic activity, inhibited | process: cell motility, altered; cell adhesion, altered; signaling pathway regulation | protein binding: RHOA (disrupted) | PMID 18559669; 31722979
- K1007 sumoylation: QEQLSRLkDEEISAA | function: activity, induced; molecular association, regulation | protein binding: RHOA (induced) | PMID 37393345
- S1366 phosphorylation: ARSSPRTsMKIQQNQ | function: enzymatic activity, induced | PMID 22273145; 24168723
- S1379 phosphorylation: NQSIRRPsRQLAPNK | function: enzymatic activity, inhibited | process: cytoskeletal reorganization | note: PGE2-dependent blockade of actomyosin fiber formation | PMID 24610576
